Organism: Ectocarpus siliculosus (Brown alga) (Conferva siliculosa)

Member: Epoxyalcohol synthase CYP5164B1, gene EAS, UniProt A0A1L3HS58, EC 4.2.1.-
  (9S)-hydroperoxy-(10E,12Z)-octadecadienoate => (11S)-hydroxy-(9S,10S)-epoxy-(12Z)-octadecenoate [RHEA:75591] PMID:27863255
  (13S)-hydroperoxy-(9Z,11E)-octadecadienoate => 11-hydroxy-12,13-epoxy-(9Z)-octadecenoate [RHEA:75595] PMID:27863255
  Cofactors: heme
  Evidence for the pathway: experimental (PMID:27863255)
Member: Hydroperoxide bicyclase CYP5164A3, mitochondrial, gene HPB, UniProt D8LQS7, EC 4.2.1.-
  (13S)-hydroperoxy-(9Z,11E,15Z)-octadecatrienoate => plasmodiophorol A [RHEA:75603] PMID:35835431
  (13S)-hydroperoxy-(9Z,11E,15Z)-octadecatrienoate => plasmodiophorol B [RHEA:75607] PMID:35835431
  (13S)-hydroperoxy-(9Z,11E,15Z)-octadecatrienoate => ectocarpin A + H2O [RHEA:75599] PMID:35835431
  (15S)-hydroperoxy-(5Z,8Z,11Z,13E,17Z)-eicosapentaenoate => ectocarpin B + H2O [RHEA:75615] PMID:35835431
  (15S)-hydroperoxy-(5Z,8Z,11Z,13E,17Z)-eicosapentaenoate => ectocarpin C [RHEA:75619] PMID:35835431
  (15S)-hydroperoxy-(5Z,8Z,11Z,13E,17Z)-eicosapentaenoate + H2O => ectocarpin D [RHEA:75627] PMID:35835431
  (15S)-hydroperoxy-(5Z,8Z,11Z,13E,17Z)-eicosapentaenoate => 14-oxo-15-hydroxy-(5Z,8Z,11Z,17Z)-eicosatetraenoate [RHEA:75623] PMID:35835431
  Cofactors: heme
  Location: Mitochondrion
  Evidence for the pathway: experimental (PMID:35835431)

Pathway: oxylipin biosynthesis (lipid metabolism) in Ectocarpus siliculosus (Brown alga) (Conferva siliculosa).
